Pathway figure: Signaling pathways involving the molecules reviewed
Paper: Novel Molecular Markers for Breast Cancer. Kazushi Inoue, et al. Biomark Cancer. 2016;8:25-42. PMC4790586, Figure 1
Automatic matches of the figure's words to Homo sapiens gene names (unchecked): DHFR, CDK4, CCND1, MYC, TWIST1, BMI1, EZH2, TBX2, JUNB, MDM2, YY1

Caption: Signaling pathways involving the molecules reviewed. Molecules in pink boxes have oncogenic activities, while those in green boxes have tumor suppressive functions. Molecular markers that are reviewed in this article are shown in red to demonstrate where they work in oncogenic signaling. Mitogenic signals mediated by Ras induce Fos/Jun as early growth response genes, which, in turn, transactivate the cyclin D1 promoter and increase the protein. Cyclin D1 binds to Cdk4 and phosphorylates Rb and HDACs, releasing E2F/DPs from their negative constraint, and the cells enter S phase of the cell cycle.– Cyclin E and B-Myb are both direct targets of E2F/DPs and are explained in this review. Dmp1 is also a target for E2F/DPs. There are two classes of naturally occurring Cdk inhibitors: the Ink4 family proteins (p15, p16, p18, and p19) directly bind and antagonize the activities of Cdk4/6, while Cip/Kip family proteins (p21, p27, and p57) are pan-Cdk inhibitors for cyclin D/Cdk4/6, cyclin E/Cdk2, cyclin A/Cdk2 (or Cdc2), and cyclin B/Cdc2.– The Arf/Ink4a locus generates two independent tumor suppressor genes p19Arf and p16Ink4a that regulate the p53 and Rb pathways, respectively.– Arf is induced by potentially oncogenic signals stemming from the overexpression of oncogenes, such as c-Myc, E2F1, and activated Ras, which quenches inappropriate mitogenic signaling by diverting incipient cancer cells to undergo p53-dependent growth arrest or cell death.– In total, 30–50% of human BCs overexpress INK4a/ARF repressors (eg, Bmi1, Twist1, Ezh2, Tbx2/3, Pokemon, and Geminin),, to inactivate the tumor suppressive locus. Dmp1α directly binds and activates the Arf promoter and induces cell cycle arrest in an Arf-dependent fashion in the mesenchymal cells.,– Dmp1α also physically interacts with p53 and neutralizes all the activities of Mdm2 to activate the p53 pathway. Both Dmp1−/− and Dmp1+/− mice show hypersensitivity to develop tumors in response to carcinogen and γ-irradiation., D-type cyclins inhibit Dmp1α’s transcriptional activity in a Cdk-independent fashion when E2Fs do not bind to the same promoter; however, cyclin D1 cooperates with Dmp1α to activate the Ink4a and Arf promoters to eliminate incipient tumor cells., YY1 binds to Mdm2 to accelerate Mdm2-mediated polyubiquitination of p53. The Dmp1 promoter is activated by the oncogenic Ras-Raf-MEK-ERK-Jun or HER2-PI3K-Akt-NF-κB pathways, and thus, Ras- or HER2-driven carcinogenesis is accelerated in Dmp1-null mice. The DNA damage represses the Dmp1 promoter through activation of NF-κB suggesting dual regulation of the Arf-p53 pathway by NF-κB via different signaling cascades. Dmp1α induces both Ink4a and Arf proteins in vivo, and thus, Dmp1α-transgenic mice can be a novel model of aging. DMP1β is an oncogenic splice variant from the DMP1 locus;, the DMP1β/α ratio is significantly elevated in human BC and is associated with poor prognosis of patients. Both cyclin D1 and Ki67 proteins are upregulated in tumors from MMTV-DMP1βV5His mice, suggesting that they are critical targets. Cyclin E, B-Myb, Twist, and DMP1β are frequently overexpressed in human cancers (breast [this review], lung,– and others) and are associated with aggressive disease/shorter DFS, and thus are novel targets for molecular therapy.
